Reaction: Beta-1,3/1,4-glucan (Barley, n=1500, Glc beta1->3,4 Glc) [side 1] = Beta-1,3/1,4-glucan (Barley, n=1500, Glc beta1->3,4 Glc) [side 2]
Mass and charge balanced. Transport between compartments.

The same reaction in each source database:
- BiGG: Beta-1,3/1,4-glucan (Barley, n=1500, Glc beta1->3,4 Glc) [model boundary] = Beta-1,3/1,4-glucan (Barley, n=1500, Glc beta1->3,4 Glc) [extracellular]

Names: Beta-1,3/1,4-glucan (Barley, n=1500, Glc beta1->3,4 Glc) exchange

Source identifiers: BiGG EX_glucan1500_e
MetaNetX MNXR142983
